RECON1: Valine, Leucine, and Isoleucine Metabolism
Organism: Homo sapiens
30 reactions and 28 genes.

reaction | equation | compartment | EC | gene rule | PMID
Isoleucine transaminase | 2-Oxoglutarate + L-Isoleucine <-> (S)-3-Methyl-2-oxopentanoate + L-Glutamate | cytosol | 2.6.1.42 | BCAT1 | -
Leucine transaminase | 2-Oxoglutarate + L-Leucine <-> 4-Methyl-2-oxopentanoate + L-Glutamate | cytosol | 2.6.1.42, 2.6.1.6, 2.6.1.67 | BCAT1 | -
Valine transaminase | 2-Oxoglutarate + L-Valine <-> 3-Methyl-2-oxobutanoate + L-Glutamate | cytosol | 2.6.1.42, 2.6.1.6 | BCAT1 | -
Methylmalonyl-CoA decarboxylase | H+ + (S)-Methylmalonyl-CoA -> CO2 + Propanoyl-CoA | cytosol | 4.1.1.9, 4.1.1.41 | MLYCD | -
Methylmalonyl-CoA decarboxylase, peroxisomal | H+ + (S)-Methylmalonyl-CoA -> CO2 + Propanoyl-CoA | peroxisome/glyoxysome | 4.1.1.9, 4.1.1.41 | MLYCD | -
L-3-aminoisobutyrate transaminase, mitochondrial | 2-Methyl-3-oxopropanoate + L-Glutamate <-> L-3-Amino-isobutanoate + 2-Oxoglutarate | mitochondria | 2.6.1.40 | ABAT or ABAT | -
Isoleucine transaminase  mitochondrial | 2-Oxoglutarate + L-Isoleucine <-> (S)-3-Methyl-2-oxopentanoate + L-Glutamate | mitochondria | 2.6.1.42 | BCAT2 | -
2-oxoisovalerate dehydrogenase (acylating; 3-methyl-2-oxopentanoate), mitochondrial | (S)-3-Methyl-2-oxopentanoate + Coenzyme A + Nicotinamide adenine dinucleotide -> 2-Methylbutanoyl-CoA + CO2 + Nicotinamide adenine dinucleotide - reduced | mitochondria | 1.2.1.25 | ((BCKDHA and BCKDHB) and DLD and DBT) or ((BCKDHB and BCKDHA) and DLD and DBT) | -
2-methylacyl-coa dehydrogenase, trans-2-Methylbut-2-enoyl-CoA forming | 2-Methylbutanoyl-CoA + Flavin adenine dinucleotide oxidized -> Trans-2-Methylbut-2-enoyl-CoA + Flavin adenine dinucleotide reduced | mitochondria | 1.3.99.3 | ACADSB or ACADM | -
Enoyl-coa hydratase, 3-Hydroxy-2-methylbutyryl-CoA forming | Trans-2-Methylbut-2-enoyl-CoA + H2O <-> (S)-3-Hydroxy-2-methylbutyryl-CoA | mitochondria | 4.2.1.17 | ECHS1 or (HADHB and HADHA) | -
(2S,3S)-3-hydroxy-2-methylbutanoyl-CoA:NAD+ oxidoreductase | (S)-3-Hydroxy-2-methylbutyryl-CoA + Nicotinamide adenine dinucleotide <-> 2-Methyl-3-acetoacetyl-CoA + H+ + Nicotinamide adenine dinucleotide - reduced | mitochondria | 1.1.1.35, 1.1.1.178 | HSD17B10 | -
Acetyl-CoA C-acyltransferase | 2-Methyl-3-acetoacetyl-CoA + Coenzyme A <-> Acetyl-CoA + Propanoyl-CoA | mitochondria | 2.3.1.9, 2.3.1.16 | ACAT1 | -
Propionyl-CoA carboxylase, mitochondrial | ATP + Bicarbonate + Propanoyl-CoA -> ADP + H+ + (S)-Methylmalonyl-CoA + Phosphate | mitochondria | 6.4.1.3 | PCCA and PCCB | -
Methylmalonyl-CoA decarboxylase, mitochondrial | H+ + (S)-Methylmalonyl-CoA -> CO2 + Propanoyl-CoA | mitochondria | 4.1.1.9, 4.1.1.41 | MLYCD | -
Methylmalonyl-CoA epimerase/racemase | (R)-Methylmalonyl-CoA <-> (S)-Methylmalonyl-CoA | mitochondria | 5.1.99.1 | MCEE | -
Leucine transaminase  mitochondrial | 2-Oxoglutarate + L-Leucine <-> 4-Methyl-2-oxopentanoate + L-Glutamate | mitochondria | 2.6.1.42, 2.6.1.6, 2.6.1.67 | BCAT2 | -
2-oxoisovalerate dehydrogenase (acylating; 4-methyl-2-oxopentaoate), mitochondrial | 4-Methyl-2-oxopentanoate + Coenzyme A + Nicotinamide adenine dinucleotide -> CO2 + Isovaleryl-CoA + Nicotinamide adenine dinucleotide - reduced | mitochondria | 1.2.1.25 | (DBT and DLD and (BCKDHB and BCKDHA)) or (DBT and DLD and (BCKDHB and BCKDHA)) | -
Isovaleryl-coa dehydrogenase | Flavin adenine dinucleotide oxidized + Isovaleryl-CoA -> 3-Methylbut-2-enoyl-CoA + Flavin adenine dinucleotide reduced | mitochondria | 1.3.99.10, 1.3.8.7, 1.3.8.4 | IVD | -
Methylcrotonoyl-CoA carboxylase, mitochondrial | 3-Methylbut-2-enoyl-CoA + ATP + Bicarbonate <-> 3-Methylglutaconyl-CoA + ADP + H+ + Phosphate | mitochondria | 6.4.1.4 | MCCC1 and MCCC2 | -
Methylglutaconyl-coa hydratase | 3-Methylglutaconyl-CoA + H2O <-> Hydroxymethylglutaryl CoA | mitochondria | 4.2.1.18 | AUH | -
Valine transaminase  mitochondiral | 2-Oxoglutarate + L-Valine <-> 3-Methyl-2-oxobutanoate + L-Glutamate | mitochondria | 2.6.1.42, 2.6.1.6 | BCAT2 | -
2-oxoisovalerate dehydrogenase (acylating; 3-methyl-2-oxobutanoate), mitochondrial | 3-Methyl-2-oxobutanoate + Coenzyme A + Nicotinamide adenine dinucleotide -> CO2 + Isobutyryl-CoA + Nicotinamide adenine dinucleotide - reduced | mitochondria | 1.2.1.25 | ((BCKDHB and BCKDHA) and DLD and DBT) or ((BCKDHB and BCKDHA) and DLD and DBT) | -
2-methylacyl-coa dehydrogenase, 2-Methylprop-2-enoyl-CoA forming | Flavin adenine dinucleotide oxidized + Isobutyryl-CoA -> 2-Methylprop-2-enoyl-CoA + Flavin adenine dinucleotide reduced | mitochondria | 1.3.99.3 | ACAD8 or ACADM | -
Enoyl-coa hydratase, 3-Hydroxyisobutyryl-CoA forming | 2-Methylprop-2-enoyl-CoA + H2O <-> (S)-3-Hydroxyisobutyryl-CoA | mitochondria | 4.2.1.17 | ECHS1 or (HADHA and HADHB) | -
3-hydroxyisobutyryl-CoA hydrolase, mitochondrial | (S)-3-Hydroxyisobutyryl-CoA + H2O -> 3-Hydroxy-2-methylpropanoate + Coenzyme A + H+ | mitochondria | 3.1.2.4 | - | -
3-hydroxyisobutyrate dehydrogenase, mitochondrial | 3-Hydroxy-2-methylpropanoate + Nicotinamide adenine dinucleotide <-> 2-Methyl-3-oxopropanoate + H+ + Nicotinamide adenine dinucleotide - reduced | mitochondria | 1.1.1.31 | HIBADH | -
Methylmalonate-semialdehyde dehydrogenase | 2-Methyl-3-oxopropanoate + Coenzyme A + Nicotinamide adenine dinucleotide -> CO2 + Nicotinamide adenine dinucleotide - reduced + Propanoyl-CoA | mitochondria | 1.2.1.27 | ALDH6A1 | -
Malonate-semialdehyde dehydrogenase (acetylating), mitochondrial | 2-Methyl-3-oxopropanoate + Coenzyme A + Nicotinamide adenine dinucleotide -> H+ + (R)-Methylmalonyl-CoA + Nicotinamide adenine dinucleotide - reduced | mitochondria | 1.2.1.18 | - | -
Methylmalonyl-CoA mutase | (R)-Methylmalonyl-CoA <-> Succinyl-CoA | mitochondria | 5.4.99.2 | MMUT | -
3-oxoacid CoA-transferase | Acetoacetate + Succinyl-CoA <-> Acetoacetyl-CoA + Succinate | mitochondria | 2.8.3.5 | OXCT2 or OXCT1 | -